# hsa-miR-128-3p

Organism: Mus musculus
Source: miRTarBase
Content: experimentally tested microRNA to target interactions; genes are those of the organism named

Weak evidence from HITS-CLIP聽, PMID 24038734 (1):
- Pde3a (phosphodiesterase 3A, cGMP inhibited)
